AMP biosynthesis via de novo pathway in Thermobifida fusca (strain YX)

Class: Purine metabolism

Sub-pathway: AMP from IMP
Step 1 of 2: Adenylosuccinate synthetase, gene purA (Tfu_3012), UniProt Q47KH7, EC 6.3.4.4
  IMP + L-aspartate + GTP = N(6)-(1,2-dicarboxyethyl)-AMP + GDP + phosphate + 2 H(+) [RHEA:15753]
  Cofactors: Mg(2+)
  Location: Cytoplasm
  Function: Plays an important role in the de novo pathway of purine nucleotide biosynthesis. Catalyzes the first committed step in the biosynthesis of AMP from IMP.
  Evidence for the pathway: by sequence model
